ATNFXL1 regulon
Arabidopsis thaliana, ATRM (Arabidopsis Transcriptional Regulatory Map)

Regulator gene: AT1G10170, NF-X-like 1

Repressed targets (3):
- EDS16 (AT1G74710), ADC synthase superfamily protein: PMID 18069941
- PR1 (AT2G14610), pathogenesis-related protein 1: PMID 18069941
- EDS5 (AT4G39030), MATE efflux family protein: PMID 18069941
